Reduced, Brood care
Key event 565, AOP-Wiki

Level of organisation: Population
Component: process reproductive behavior (GO:0019098), action decreased
Component: process abnormal maternal nurturing (MP:0001386), action decreased
Upstream events: Abnormal, Roll change within caste
Downstream events: impaired, Larval development

Part of:
- Nicotinic acetylcholine receptor activation contributes to abnormal role change within the worker bee caste leading to colony death failure 1 (AOP 78, as key event)
- Abnormal role change in worker caste contributes to reduced brood care and leads to colony loss/failure (AOP 82, as key event)
- Nicotinic acetylcholine receptor activation contributes to abnormal roll change within the worker bee caste leading to colony loss/failure 2 (AOP 90, as key event)